WTAP: innate immunity interactions
Curated in InnateDB. Organism: Homo sapiens.

- CREB1 interacts with WTAP (physical association; WTAP dna). chromatin immunoprecipitation array, lymphocyte, chronic myeloid leukemia cell line, PMID 18160048
- ZNF645 interacts with WTAP (physical association). anti tag coimmunoprecipitation, epithelial cell, embryonic kidney cell line, PMID 26186194